Reaction: 2-oxoglutarate (MNXM1368744) + validamycin A (MNXM732705) + O2 (MNXM735438) = CO2 (MNXM13) + H(+) (MNXM1) + succinate (MNXM25) + validamycin B (MNXM728487)
Mass and charge balanced.
Compounds:
- 2-oxoglutarate (MNXM1368744; chebi:16810), C5H4O5, charge -2, SMILES O=C([O-])CCC(=O)C(=O)[O-]
- validamycin A (MNXM732705; chebi:90869), C20H36NO13, charge 1, SMILES OCC1=C[C@H]([NH2+][C@H]2C[C@H](CO)[C@@H](O[C@@H]3O[C@H](CO)[C@@H](O)[C@H](O)[C@H]3O)[C@H](O)[C@H]2O)[C@H](O)[C@@H](O)[C@@H]1O
- O2 (MNXM735438; chebi:15379), O2, charge 0, SMILES O=O
- CO2 (MNXM13; chebi:16526), CO2, charge 0, SMILES O=C=O
- H(+) (MNXM1; mnx:PROTON), H, charge 1, SMILES [H+]
- succinate (MNXM25; chebi:30031), C4H4O4, charge -2, SMILES O=C([O-])CCC(=O)[O-]
- validamycin B (MNXM728487; chebi:90868), C20H35NO14, charge 0, SMILES OCC1=C[C@H](N[C@@H]2[C@H](O)[C@@H](O)[C@H](O[C@@H]3O[C@H](CO)[C@@H](O)[C@H](O)[C@H]3O)[C@@H](CO)[C@H]2O)[C@H](O)[C@@H](O)[C@@H]1O

The same reaction in each source database:
- KEGG: Validamycin A + 2-Oxoglutarate + Oxygen <=> Validamycin B + Succinate + CO2
- MetaCyc: validamycin A + 2-oxoglutarate + dioxygen => validamycin B + succinate + CO2
- Rhea: validamycin A + 2-oxoglutarate + O2 = validamycin B + succinate + CO2 + H(+)
- ModelSEED: O2 + 2-Oxoglutarate + Valimon = CO2 + Succinate + (1R,2R,3S,4S,5R,6S)-2,3,5-trihydroxy-6-(hydroxymethyl)-4-{[(1S,4R,5S,6S)-4,5,6-trihydroxy-3-(hydroxymethyl)cyclohex-2-en-1-yl]amino}cyclohexyl beta-D-glucopyranoside

Names: validamycin-A,2-oxoglutarate:oxygen oxidoreductase (6'-hydroxylating); validamycin A dioxygenase
EC numbers: 1.14.11.52 (validamycin A dioxygenase)
Source identifiers: KEGG R11340, MetaCyc RXN-17381, Rhea 48752, ModelSEED rxn41049
MetaNetX MNXR114637
